Transcription factor: PGR (progesterone receptor)
Species: Homo sapiens
Database: TRRUST v2
Content: regulatory links found by sentence-based text mining and checked by hand

Activated targets (6):
- BCL2 (BCL2 apoptosis regulator): PMID 17785366, 9306964
- DUSP1 (dual specificity phosphatase 1): PMID 22020934
- E2F1 (E2F transcription factor 1): PMID 20123965
- ESR1 (estrogen receptor 1): PMID 16982776
- HLTF (helicase like transcription factor): PMID 12890680
- KLK4 (kallikrein related peptidase 4): PMID 19147544

Repressed targets (6):
- CYP19A1 (cytochrome P450 family 19 subfamily A member 1): PMID 18483177
- ERBB2 (erb-b2 receptor tyrosine kinase 2): PMID 18483177
- FOXP3 (forkhead box P3): PMID 18685848
- IL10 (interleukin 10): PMID 18685848
- PTGS2 (prostaglandin-endoperoxide synthase 2): PMID 18483177
- RELA (RELA proto-oncogene, NF-kB subunit): PMID 8626413

Targets, direction not stated (13):
- KLK3 (kallikrein related peptidase 3): PMID 9052414
- VEGFA (vascular endothelial growth factor A): PMID 22542550
- EGFR (epidermal growth factor receptor): PMID 22542550
- RLN1 (relaxin 1): PMID 15149733
- ATP1B1 (ATPase Na+/K+ transporting subunit beta 1): PMID 22330642
- CCND1 (cyclin D1): PMID 22542550, 22892083
- ABCG2 (ATP binding cassette subfamily G member 2 (JR blood group)): PMID 22348324
- MYC (MYC proto-oncogene, bHLH transcription factor): PMID 22892083
- YWHAQ (tyrosine 3-monooxygenase/tryptophan 5-monooxygenase activation protein theta): PMID 22329840
- PLD1 (phospholipase D1): PMID 21284604
- IGFBP1 (insulin like growth factor binding protein 1): PMID 11117526, 15987820
- RLN2 (relaxin 2): PMID 15149733
- IRS2 (insulin receptor substrate 2): PMID 14534541
